IscR regulon
Leptothrix cholodnii SP-6, RegPrecise 3

Biological process: Iron-sulfur cluster biogenesis
Effector: Iron-sulfur cluster redox state
Regulator family: Rrf2
Regulator locus tag: Lcho_1048
Regulog: IscR - Comamonadaceae
Regulator type: Transcription factor
Regulation mode: activator (repressor)
Size: 7 genes in 1 operons
Method: comparative genomics reconstruction; positions are relative to the first gene's start codon

Regulated operons:
Operon iscR-iscS-iscU-iscA-hscB-hscA-fdx
  Site: ATAATCGAGTAAAACACTCGGGAAA at -109 (score 6.1)
  iscR (Lcho_1048): Iron-sulfur cluster regulator IscR
  iscS (Lcho_1047): Cysteine desulfurase (EC 2.8.1.7), IscS subfamily
  iscU (Lcho_1046): Iron-sulfur cluster assembly scaffold protein IscU
  iscA (Lcho_1045): Iron binding protein IscA for iron-sulfur cluster assembly
  hscB (Lcho_1044): Chaperone protein HscB
  hscA (Lcho_1043): Chaperone protein HscA
  fdx (Lcho_1042): ferredoxin, 2Fe-2S type, ISC system
